N-phenylbutanamide
Rattus norvegicus, Comparative Toxicogenomics Database, MeSH C000630220

Effects on cell and tissue processes:
- N-phenylbutanamide analog inhibits the reaction [Tunicamycin results in decreased cellular metabolic process], in PC12 Cells (PMID 33661518)
